Organism: Escherichia coli K-12 MG1655
General function: ethanolamine catabolic process
Specific function: May be involved in the formation of a specific microcompartment in the cell in which the metabolism of potentially toxic by-products takes place.

Gene Ontology
Function: ethanolamine catabolic process; ethanolamine degradation polyhedral organelle; structural molecule activity

Protein: Ethanolamine utilization protein EutK (eutK, b2438, UniProt P76540)